Mg-protoporphyrin IX (cpd02216) in ModelSEED biochemistry

formula C34H30MgN4O4, charge -2, mass 582.0; SMILES C=CC1=C(C)C2=[N]3->[Mg]45<-[N]6=C(C=c7c(C)c(C=C)c([n]74)=C2)C(C)=C(CCC(=O)[O-])C6=Cc2c(CCC(=O)[O-])c(C)c([n]25)C=C13; InChIKey NJVPYKHCKYBZRJ-RGGAHWMASA-L

Synonyms: Magnesium protoporphyrin; Magnesium protoporphyrin IX; Mg-protoporphyrin; MgP; magnesium protoporphyrin

KEGG C03516; MetaCyc MG-PROTOPORPHYRIN; BiGG mppp9

Formed in:
- H2O + ATP + Mg + Protoporphyrin <=> ADP + Phosphate + 3 H+ + Mg-protoporphyrin IX (rxn02733, EC 6.6.1.1)
- H2O + ATP + Protoporphyrin + Mg <=> ADP + Phosphate + 2 H+ + Mg-protoporphyrin IX (rxn34013, EC 6.6.1.1)
Consumed in:
- S-Adenosyl-L-methionine + Mg-protoporphyrin IX <=> S-Adenosyl-homocysteine + Mg-Protoporphyrin IX 13-monomethyl ester (rxn02959, EC 2.1.1.11)
- S-Adenosyl-L-methionine + Mg-protoporphyrin IX <=> S-Adenosyl-homocysteine + H+ + Magnesium protoporphyrin IX monomethyl ester (rxn35403)